Pathway figure: Tumor necrosis factor (TNF) induced apoptosis pathway and the Fas-Fas ligand-mediated apoptosis pathway
Paper: The Multifunctions of WD40 Proteins in Genome Integrity and Cell Cycle Progression. Caiguo Zhang, et al. J Genomics. 2015;3:40-50. PMC4316180, F3
Text mining of the figure suggests these Homo sapiens genes: TNF, FAS, TRADD, TRAF2, FADD

Caption: The tumor necrosis factor (TNF) induced apoptosis pathway and the Fas-Fas ligand-mediated apoptosis pathway. The Fas, tumor necrosis factor receptor type 1 and 2 (TNFR1 and TNFR2) localize in the cell membrane. Numerous adaptor proteins and signal transducing molecules are involved in signal transduction initiated by the binding of the Fas ligand (FasL) to Fas and TNF to TNFR1 and TNFR2, respectively , . cIAPs, cellular inhibitors of apoptosis; FADD, Fas-associated death domain protein; JNK, c-Jun N-terminal kinase; MEKK, Mitogen-activated protein kinase kinase kinase; TRADD, TNF receptor-associated death domain protein; TRAF2, TNF receptor-associated factor 2.
